Benfluorex (INN/BAN)
KEGG drug D07192
Also called: Mediaxal (TN)

[Properties]
* Formula: C19H20F3NO2
* Exact mass: 351.1446
* Mol weight: 351.36

[Efficacy]
* Antihyperlipidemic

[Class]
* Antidiabetic agent
* DG02044  Hypoglycemic agent
* Gastrointestinal agent
* DG01705  Anoretic
* DG01704  Phenethylamine anorexic

[Classification]
* Anatomical Therapeutic Chemical (ATC) classification > A ALIMENTARY TRACT AND METABOLISM > A10 DRUGS USED IN DIABETES > A10B BLOOD GLUCOSE LOWERING DRUGS, EXCL. INSULINS > A10BX Other blood glucose lowering drugs, excl. insulins > A10BX06 Benfluorex
* Drug groups > Antidiabetic agent > DG02044  Hypoglycemic agent > DG00121  Benfluorex
* Drug groups > Gastrointestinal agent > DG01705  Anoretic > DG01704  Phenethylamine anorexic > DG00121  Benfluorex

[Comment]
* ATC code: A10BX06
* Chemical structure group: DG00121

[Cross-references]
* CAS: 23602-78-0
* PubChem: 51091530
* LigandBox: D07192
* J-GLOBAL: J20.616D
